AMP biosynthesis via de novo pathway in Burkholderia mallei (strain NCTC 10247)

Class: Purine metabolism

Sub-pathway: AMP from IMP
Step 1 of 2: Adenylosuccinate synthetase, gene purA (BMA10247_1095), UniProt A3MK63, EC 6.3.4.4
  IMP + L-aspartate + GTP = N(6)-(1,2-dicarboxyethyl)-AMP + GDP + phosphate + 2 H(+) [RHEA:15753]
  Cofactors: Mg(2+)
  Location: Cytoplasm
  Function: Plays an important role in the de novo pathway of purine nucleotide biosynthesis. Catalyzes the first committed step in the biosynthesis of AMP from IMP.
  Evidence for the pathway: by sequence model
